SCH9 (SGD:S000001248)
Organism: Saccharomyces cerevisiae S288C
Type: Gene Ontology causal activity model

Annotated activities:
- SCH9 acts in regulation of transcription by RNA polymerase II (part of cellular response to oxidative stress) [mutant phenotype: PMID 17568771]
- SCH9 acts in regulation of protein localization [mutant phenotype: PMID 19684113]
- SCH9 acts in regulation of cell size [high throughput mutant phenotypic: PMID 12089449]
- SCH9 acts in regulation of sphingolipid biosynthetic process [mutant phenotype: PMID 24196832]
- SCH9 acts in regulation of response to osmotic stress [mutant phenotype: PMID 17568771]
- SCH9 acts in regulation of amino acid biosynthetic process [mutant phenotype: PMID 31582588]
- SCH9 acts in positive regulation of transcription by RNA polymerase III [genetic interaction: PMID 19684113]
- SCH9 acts in positive regulation of ribosomal protein gene transcription by RNA polymerase II [mutant phenotype: PMID 15466158]
- SCH9 acts in positive regulation of hydrogen sulfide biosynthetic process [mutant phenotype: PMID 31582588]
- SCH9 acts in positive regulation of transcription by RNA polymerase I [mutant phenotype: PMID 19684113]
- SCH9 has protein serine/threonine kinase activity; input SKO1 [direct assay: PMID 17568771]
- SCH9 has protein serine/threonine kinase activity; input AMD1 [direct assay: PMID 25921291]
- SCH9 has protein serine/threonine kinase activity; input HOM3 [direct assay: PMID 25921291]
Other statements:
- SCH9 (located in chromatin) [direct assay: PMID 17568771]
- SCH9 (located in cytoplasm) [high throughput direct assay: PMID 14562095]
- SCH9 (located in fungal-type vacuole membrane) [high throughput direct assay: PMID 22842922]
- SCH9 (located in nucleus) [direct assay: PMID 15466158]